N6-(L-1,3-dicarboxypropyl)-L-lysine:NADP+ oxidoreductase (L-lysine-forming)
KEGG reaction R00716

Equation
N6-(L-1,3-Dicarboxypropyl)-L-lysine + NADP+ + H2O <=> L-Lysine + 2-Oxoglutarate + NADPH + H+

Compounds
H2O (C00001, H2O)
NADPH (C00005, C21H30N7O17P3)
NADP+ (C00006, C21H29N7O17P3)
2-Oxoglutarate (C00026, C5H6O5)
L-Lysine (C00047, C6H14N2O2)
H+ (C00080, H)
N6-(L-1,3-Dicarboxypropyl)-L-lysine (C00449, C11H20N2O6)

Substrate-product pairs
NADPH / NADP+ (RC00001)
L-Lysine / N6-(L-1,3-Dicarboxypropyl)-L-lysine (RC00217)
2-Oxoglutarate / N6-(L-1,3-Dicarboxypropyl)-L-lysine (RC01532)

Pathways
Lysine degradation (map00310)
Metabolic pathways (map01100)
Biosynthesis of secondary metabolites (map01110)

Modules
Lysine degradation, lysine => saccharopine => acetoacetyl-CoA (M00032)

Enzymes
saccharopine dehydrogenase (NADP+, L-lysine-forming) (EC 1.5.1.8)

Orthologs
alpha-aminoadipic semialdehyde synthase (AASS, K14157): human AASS; Arabidopsis AT4G33150

Cross-references
RHEA: 19376
